MNXR154402: R 3 Hydroxyacid Acyl CoA Synthetase Phenyl C80

Reaction: 3 Hydroxy 8 phenyloctanoic acid + ATP + CoA = 3 Hydroxyphenyloctanoyl CoA + diphosphate + AMP
Not balanced or not checked.
Compounds:
- 3 Hydroxy 8 phenyloctanoic acid (MNXM1092461; biggM:R_3hpocta)
- ATP (MNXM3; chebi:30616), C10H12N5O13P3, charge -4, SMILES NC1=NC=NC2=C1N=CN2[C@@H]1O[C@H](COP(=O)([O-])OP(=O)([O-])OP(=O)([O-])[O-])[C@@H](O)[C@H]1O
- CoA (MNXM727276; chebi:57287), C21H32N7O16P3S, charge -4, SMILES CC(C)(COP(=O)([O-])OP(=O)([O-])OC[C@H]1O[C@@H](N2C=NC3=C2N=CN=C3N)[C@H](O)[C@@H]1OP(=O)([O-])[O-])[C@@H](O)C(=O)NCCC(=O)NCCS
- 3 Hydroxyphenyloctanoyl CoA (MNXM1092462; biggM:R_3hpoctacoa)
- diphosphate (MNXM11; chebi:33019), HO7P2, charge -3, SMILES [H]OP(=O)([O-])OP(=O)([O-])[O-]
- AMP (MNXM728294; chebi:456215), C10H12N5O7P, charge -2, SMILES NC1=NC=NC2=C1N=CN2[C@@H]1O[C@H](COP(=O)([O-])[O-])[C@@H](O)[C@H]1O

The same reaction in each source database:
- BiGG ACSPHACP80 (R 3 Hydroxyacid Acyl CoA Synthetase Phenyl C80): AMP C10H12N5O7P + Diphosphate + 3 Hydroxyphenyloctanoyl CoA = ATP C10H12N5O13P3 + Coenzyme A + 3 Hydroxy 8 phenyloctanoic acid
